 RNA polymerase sigma 70

Organism: Escherichia coli K-12

Reactions it takes part in:
 RNA polymerase sigma 70 => Promoter +  RNA polymerase sigma 70
 RNA polymerase sigma 70 =>  RNA polymerase sigma 70
 RNA polymerase sigma 70 => [ RNA polymerase sigma 70:Promoter]
[ RNA polymerase sigma 70:Promoter] =>  RNA polymerase sigma 70
RNA polymerase sigma factor RpoD =>  RNA polymerase sigma 70

Regulation:
Lactose operon repressor inhibits (-)  RNA polymerase sigma 70

Subunits:
DNA-directed RNA polymerase subunit beta (rpoB, UniProt P0A8V2), EC 2.7.7.6. Involved in DNA binding. DNA-dependent RNA polymerase catalyzes the transcription of DNA into RNA using the four ribonucleoside triphosphates as substrates.
DNA-directed RNA polymerase subunit alpha (rpoA, UniProt P0A7Z4), 2 copies, EC 2.7.7.6. Involved in DNA-directed RNA polymerase activity. DNA-dependent RNA polymerase catalyzes the transcription of DNA into RNA using the four ribonucleoside triphosphates as substrates. This subunit plays an important role in subunit assembly since its dimerization is the first step in the sequential assembly of subunits to form the holoenzyme.
RNA polymerase, β' subunit (rpoC, UniProt P0A8T7), EC 2.7.7.6. DNA-dependent RNA polymerase catalyzes the transcription of DNA into RNA using the four ribonucleoside triphosphates as substrates.
RNA polymerase, sigma 70 (sigma D) factor (rpoD, UniProt P00579). Sigma 70 is the primary sigma factor during exponential growth, targeting RNA polymerase sigma 70 to a wide range of promoters that are essential for normal growth. Eσ70 transcribes, in the absence of any additional transcription factor, with higher efficiency genes encoding ribosomal proteins and other protein synthesis-related genes, such as rRNA- and tRNA-encoding genes and prfB, which encodes release factor 2